Five key toxicology mechanisms of BUVs
Review of Environmental
Occurrence and Toxicity of
Benzotriazole Ultraviolet Stabilizers. Tianqi Ling, et al. Environ Health (Wash). 2025 Aug 15;3(12). PMC12723543, F5

Five key toxicology mechanisms of BUVs. The schematic diagram illustrates the five key toxicology mechanisms of BUVs, including their roles as AHR agonists, potentiators of endogenous estrogen signaling, disruptors of the antioxidant system, interferers with lipid homeostasis, and modulators of apoptosis-related pathways

Possible Homo sapiens genes, matched automatically to the figure's text: AHR, AIP, ARNT, CYP1A1, UGT1A1, UGT1A6, CYP1A2, CAT, BAX, PPARA, TRA, IL22, BID
